MAPK12: innate immunity interactions
Curated in InnateDB. Organism: Homo sapiens.

GCH1 interacts with MAPK12 (physical association). coimmunoprecipitation, astrocyte, brain, PMID 19294699; affinity chromatography technology, PMID 19294699
H2AFY interacts with MAPK12 (physical association; MAPK12 dna). chromatin immunoprecipitation assay, epithelial cell, breast adenocarcinoma cell line, PMID 24752897
MAPK12 interacts with MAPKAPK5 (phosphorylation reaction). in-gel kinase assay, PMID 9628874
MAPK12 physically interacts with ERBB2IP (physical interaction). peptide array, PMID 15123239; unspecified method, PMID 15123239
PELP1 interacts with MAPK12 (physical association; MAPK12 dna). chromatin immunoprecipitation assay, epithelial cell, breast adenocarcinoma cell line, PMID 24752897
Phosphorylation of MAPK12 by SRPK1 (phosphorylation reaction; SRPK1 as enzyme, MAPK12 as enzyme target). protein kinase assay, PMID 23602568